Schematic representation of NAE metabolic pathway in plants
Lipidomic analysis of N-acylphosphatidylethanolamine molecular species in Arabidopsis suggests feedback regulation by N-acylethanolamines. Aruna Kilaru, et al. Planta. ;236(3):809-824. PMC3579225, F1

Schematic representation of NAE metabolic pathway in plants. The NAE metabolic pathway shown here is based on both in vivo (solid lines) and in vitro (dashed lines) evidence. Saturated and unsaturated NAEs generated by the hydrolysis of NAPEs by PLD are hydrolyzed by FAAH to free fatty acids (FFAs) and ethanolamine (EA). In addition, polyunsaturated (PU)-NAEs can also be oxidized by LOX to form NAE-oxylipins. Both PLD and LOX are inhibited by NAE 12:0. N-acylation of PEs, with FFA and/or acyl-CoA as an acyl donor mediated by NAPE synthase, generates the NAPE
